WIPF2 (WAS/WASL interacting protein family, member 2)
Signalling relations curated in SPIKE. Organism: Homo sapiens.

- Interacts with: WWOX [PMID 16055720]; GRB2 (Y2H) [PMID 20936779]